DTWD2 (Homo sapiens): relations recorded in Comparative Toxicogenomics Database
Gene-to-gene relations here were derived automatically, often by joining two papers through a shared chemical. They need not mean that one gene acts on the other.

DTWD2 has its expression controlled by TGFB1 [PMID 30165855].
DTWD2 is affected by (-)-epigallocatechin 3-gallate [PMID 22079256]; 17beta-estradiol [PMID 30165855]; CGP 52608 [PMID 28238834]; N(alpha)-methyl-L-tryptophan [PMID 31054353]; aflatoxin B1 [PMID 27153756]; aristolochic acid A [PMID 33212167]; butan-1-ol [PMID 29432896]; butanal [PMID 26079696]; copper(II) sulfate [PMID 19549813]; crocidolite asbestos [PMID 29523930]; cyclosporin A [PMID 25562108]; doxorubicin [PMID 29803840]; folic acid [PMID 21867686, 25629700]; hydrogen peroxide [PMID 21179406]; pentanal [PMID 26079696]; perfluorooctanoic acid [PMID 36326898]; potassium chromate [PMID 22079256]; urethane [PMID 28818685]; zoledronic acid [PMID 20977926].
DTWD2 is in a complex with RORA.